Regulon: CalR regulon
Species: Shewanella pealeana ATCC 700345
Database: RegPrecise 3
Biological process: Utilization of aromatic compounds
Regulator family: TetR
Regulator locus tag: Spea_3358
Regulog: CalR - Shewanellaceae
Regulator type: Transcription factor
Regulation mode: repressor
Size: 2 genes in 1 operons
Method: comparative genomics reconstruction; positions are relative to the first gene's start codon

Regulated operons:
- calB-calR. Site: GACCGACTAATCAGTCGGTT at -49 (score 7.1). Genes: calB (Spea_3357): Probable coniferyl aldehyde dehydrogenase (EC 1.2.1.68); calR (Spea_3358): Transcriptional regulator, TetR family.
